D-Arabinose5-phosphate (cpd00817) in ModelSEED biochemistry

formula C5H9O8P, charge -2, mass 229.0; SMILES O=C[C@@H](O)[C@H](O)[C@H](O)COP(=O)([O-])[O-]; InChIKey PPQRONHOSHZGFQ-WDCZJNDASA-L

Synonyms: 5-O-phosphonato-D-arabinose; aldehydo-D-arabinose 5-phosphate; aldehydo-D-arabinose-5P; aldehydo-arabinose-5P; D-A-5-P; D-Arabinose 5-phosphate; D-arabinose 5-phosphate; D-arabinose 5-phosphate dianion

KEGG C01112; MetaCyc ARABINOSE-5P; ChEBI 57693; BiGG ara5p

Formed in:
- ATP + D-Arabinose <=> ADP + H+ + D-Arabinose5-phosphate (rxn01148, EC 2.7.1.54)
- ATP + D-ARABINOSE <=> ADP + H+ + D-Arabinose5-phosphate (rxn19366, EC 2.7.1.54)
Consumed in:
- D-Arabinose5-phosphate <=> D-Ribulose5-phosphate (rxn01117, EC 5.3.1.13)
- H2O + Phosphoenolpyruvate + D-Arabinose5-phosphate => Phosphate + 3-Deoxy-D-manno-octulosonate8-phosphate (rxn02331, EC 2.5.1.55, 4.1.2.16)
- D-Arabinose5-phosphate <=> D-arabinofuranose 5-phosphate (rxn43142)